Candidate Homo sapiens genes, from OCR of the figure and alias matching: NAPRT, NRK, NAMPT, SARM1
Candidate Mus musculus genes, from OCR of the figure and alias matching: Naprt, Nrk, nr, Nampt, Sarm1

Caption: The NAD+metabolic pathway. In the axon, NMN is turned into NAD+ by NMNAT2. When activated, SARM1 degrades NAD+ into nicotinamide (Nam) and ADPR or cyclic ADPR (cADPR). NMN may activate SARM1 (indicated by dashed line). Nam can be converted back to NMN by NAMPT. Another source of NMN is NR phosphorylated by NRK. The bacterial enzyme NMN deamidase can convert NMN to its deamidated counterpart, nicotinic acid mononucleotide (NaMN). Nicotinic acid riboside (NaR) and nicotinic acid (Na) can be alternate sources of NaMN (via NRK or NAPRT, respectively). NaMN can be also be made into NAD+ via conversion to NaAD by NMNAT2 and then by NADsyn into NAD+.
Paper: The SARM1 Axon Degeneration Pathway: Control of the NAD+ Metabolome Regulates Axon Survival in Health and Disease. Matthew D. Figley, et al. Curr Opin Neurobiol. ;63:59-66. PMC7483800, F3
Pathway figure: SARM1 Axon Degeneration Pathway: Control of the NAD+ Metabolome Regulates Axon Survival in Health and Disease
